MNXR148566: alkane,reduced-flavoprotein:oxygen oxidoreductase (RH-hydroxylating)

Reaction: ROH (MNXM162349) + Oxidized flavoprotein (MNXM729105) + H2O (WATER) = Reduced flavoprotein (MNXM728241) + RH (MNXM730255) + O2 (MNXM735438)
Not balanced or not checked.
Compounds:
- ROH (MNXM162349; keggC:C01335), H4O*, charge 0, SMILES [H]O[*]([H])([H])[H]
- Oxidized flavoprotein (MNXM729105; seedM:cpd12264)
- H2O (WATER; mnx:WATER), H2O, charge 0, SMILES [H]O[H]
- Reduced flavoprotein (MNXM728241; seedM:cpd12238)
- RH (MNXM730255; seedM:cpd11855), *, charge 0, SMILES [*]
- O2 (MNXM735438; chebi:15379), O2, charge 0, SMILES O=O
EC numbers: 1.14.14.1 (unspecific monooxygenase)

The same reaction in each source database:
- ModelSEED rxn06597 (alkane,reduced-flavoprotein:oxygen oxidoreductase (RH-hydroxylating); Alkane,reduced-flaboprotein:oxygen oxidoreductase (RH-hydroxylating; R04122; or -epoxidizing)): O2 + RH + Reduced flavoprotein = H2O + ROH + Oxidized flavoprotein
